EC 1.13.11.46, 4-hydroxymandelate synthase (SABIO-RK enzyme)
Other names: 4-hydroxyphenylpyruvate:oxygen oxidoreductase (decarboxylating); 4-hydroxyphenylpyruvate dioxygenase II
Class: Oxidoreductases > Acting on single donors with incorporation of molecular oxygen > With incorporation of two atoms of oxygen

Reactions measured:
- O2 + 3-(4-Hydroxyphenyl)pyruvate <-> CO2 + 4-Hydroxymandelate